Reaction: Glutaredoxin (oxidized) (MNXM729075) + 2 H2O (WATER) = H2O2 (MNXM732620) + Glutaredoxin (reduced) (MNXM741333)
Mass and charge balanced.
Compounds:
- Glutaredoxin (oxidized) (MNXM729075; biggM:grxox), C6H7NO2S2*2, charge 0, SMILES [*]C(=O)C1CSSCC([*])C(=O)N1
- H2O (WATER; mnx:WATER), H2O, charge 0, SMILES [H]O[H]
- H2O2 (MNXM732620; chebi:16240), H2O2, charge 0, SMILES [H]OO[H]
- Glutaredoxin (reduced) (MNXM741333; biggM:grxrd), C6H9NO2S2*2, charge 0, SMILES [*]C(=O)C(CS)NC(=O)C([*])CS

The same reaction in each source database:
- BiGG: Glutaredoxin (oxidized) + 2 H2O H2O = Glutaredoxin (reduced) + Hydrogen peroxide

Names: Hydrogenperoxidereductase(glutaredoxin)

Source identifiers: BiGG GRX
MetaNetX MNXR157913
